Regulated operon: yxaF
Organism: Bacillus subtilis 168
Source: DBTBS 4.1

Genes
Genes Synonyms Direction Genome position Function COG ID
yxaF
- 4107352..4107927 COG1309K

Operon evidence: Northern blotting (0.7 kb transcript); upstream gene is on the opposite strand
Reference: Yoshida K, et al. (2000)

Promoters

No Data

Terminator

No Data
